EC 3.5.1.4: amidase (BRENDA) (part 1 of 8)
Reaction: a monocarboxylic acid amide + H2O = a monocarboxylate + NH3
Class: Hydrolases > Acting on carbon-nitrogen bonds, other than peptide bonds > In linear amides
Synonyms: 4-guanidinobutyramide hydrolase, A-amidase, acetamidase, acid transferase, acylamidase, acylase, AMI1, amidase, amidase 1, amide hydrolase, amide transferase, amidohydrolase, AmiE, Ana, anandamide hydrolase, AtFAAH, Azl13, C-amidase, deaminase, ester transferase, FAAH, FAAH-1, FAAH-2, fatty acid amide hydrolase, fatty acid amide hydrolase 1, fatty acylamidase, half-amidase, indole-3-acetamide amidohydrolase, K1, mHG, Mhpg, More, murein peptide amidase A, mycothiol-S-conjugate amidase, N-acetylaminohydrolase, N-acylethanolamine acid amidase, N-acylethanolamine-hydrolyzing acid amidase, N-acylethanolaminehydrolyzing acid amidase, NAAA, NAE-hydrolyzing acid amidase, PamH, PYCH_10400, R-stereospecific amidase, RhAmidase, signature amidase, SsAH, SSAM, SSO2122, tissue kallikrein, Wide spectrum amidase
KEGG pathways: Aminobenzoate degradation; Arginine and proline metabolism; Microbial metabolism in diverse environments; Nicotinate and nicotinamide metabolism; Phenylalanine metabolism; Tryptophan metabolism
BRENDA pathways: IAA biosynthesis; NAD metabolism; degradation of aromatic, nitrogen containing compounds
MetaCyc pathways: L-arginine degradation X (arginine monooxygenase pathway); NAD salvage (plants); NAD salvage pathway I (PNC VI cycle); NAD salvage pathway V (PNC V cycle); acrylonitrile degradation I; aldoxime degradation; anandamide degradation; indole-3-acetate biosynthesis II; indole-3-acetate biosynthesis III (bacteria); indole-3-acetate biosynthesis IV (bacteria); muropeptide degradation

Ciskanik, L.M.; Wilczek, J.M.; Fallon, R.D. Purification and characterization of an enantioselective amidase from Pseudomonas chlororaphis B23 (1995), Appl. Environ. Microbiol., 61, 998-1003.
Organisms: Pseudomonas chlororaphis, Pseudomonas chlororaphis B23
Natural substrates and products: propionamide + H2O -> propionic acid + NH3 [Pseudomonas chlororaphis, Pseudomonas chlororaphis B23]
Inhibitors (-): Ag+ (preincubation for 30 min, remaining activity in presence of 1 mM DTT) [Pseudomonas chlororaphis]; Cd2+ (preincubated for 30 min) [Pseudomonas chlororaphis]; Cu2+ (preincubated for 30 min, remaining activity in presence of 1 mM DTT) [Pseudomonas chlororaphis]; DTNB (preincubated for 30 min, remaining activity in presence of 1 mM DTT) [Pseudomonas chlororaphis]; Fe2+ (preincubated for 30 min) [Pseudomonas chlororaphis]
kcat: 10.5 s-1 for Propionamide [Pseudomonas chlororaphis]
Specific activity: 17.7 µmol/min/mg (turnover propionamide to propionate and ammonia) [Pseudomonas chlororaphis]
Subunits: dimer (2 * 54000, SDS-PAGE) [Pseudomonas chlororaphis]
Molecular weight: 54000 Da (2 * 54000, SDS-PAGE) [Pseudomonas chlororaphis]; 105000 Da [Pseudomonas chlororaphis]
pH range: 3.4-11 (100% activity at pH values between 5.9 and 9.9) [Pseudomonas chlororaphis]; 7-8.6 (against the substrate propionamide) [Pseudomonas chlororaphis]
pH stability: 3.9-9.9 (in various buffer) [Pseudomonas chlororaphis]
Purification: ammonium sulfate precipitation, 30 to 55%, and hydrophobic, anion-exchange, gel filtration, and ceramic hydroxyapatite chromatography steps, DTT required to maintain enzymatic activity, overall level of purification 114-fold, recovery rate 21% [Pseudomonas chlororaphis]
Application: synthesis (acrylamide production) [Pseudomonas chlororaphis]

Nawaz, S.M.; Khan, A.A.; Seng J.E.; Leakey, J.E.; Siitonen, P.H.; Cerniglia, C.E. Purification and characterization of an amidase from an acrylamide-degrading Rhodococcus sp. (1994), Appl. Environ. Microbiol., 60, 3343-3348.
Organisms: Brevibacterium sp., Pseudomonas aeruginosa, Pseudomonas sp., Rhodococcus sp.
Natural substrates and products: acrylamide + H2O -> acrylic acid + NH3 [Rhodococcus sp.]; butyramide + H2O -> n-butyrate + NH3 [Rhodococcus sp.]; isobutyramide + H2O -> isobutyrate + NH3 [Rhodococcus sp.]
Metals and ions: Ba2+ (activity enhanced) [Rhodococcus sp.]; Cr2+ (activity enhanced) [Rhodococcus sp.]; Iron (8 mol of iron per mol of enzyme, detection by inductively coupled plasma-atomic emission spectrometry) [Rhodococcus sp.]
Inhibitors (-): aromatic amide [Rhodococcus sp.]; Co2+ [Rhodococcus sp.]; Cu2+ [Rhodococcus sp.]; Fe2+ (activity enhanced) [Rhodococcus sp.]; Hg2+ [Rhodococcus sp.]; iodoacetate [Pseudomonas aeruginosa, Rhodococcus sp.]; Mg2+ (partially inhibited) [Rhodococcus sp.]; Ni2+ [Rhodococcus sp.]; specific iron chelator [Rhodococcus sp.]; thiol blocking reagent [Rhodococcus sp.]
KM: 1.2 mM for Acrylamide [Rhodococcus sp.]; 2.6 mM for Propionamide [Rhodococcus sp.]; 2.7 mM for acetamide [Rhodococcus sp.]; 3.2 mM for butyramide [Rhodococcus sp.]; 3.5 mM for Isobutyramide [Rhodococcus sp.]
Specific activity: 37.6 µmol/min/mg (micromol of NH3 * min-1 * mg of protein-1) [Pseudomonas sp.]; 274.1 µmol/min/mg (micromol of NH3 * min-1 * mg of protein-1) [Brevibacterium sp.]; 3500 µmol/min/mg (micromol of NH3 * min-1 * mg of protein-1) [Rhodococcus sp.]; 5000 µmol/min/mg (substrate isobutyramide) [Rhodococcus sp.]; 5900 µmol/min/mg (substrate acrylamide) [Rhodococcus sp.]; 7700 µmol/min/mg (substrate butyramide) [Rhodococcus sp.]
Subunits: x * 26000, SDS-PAGE [Pseudomonas sp.]; hexamer (6 * 35000, SDS-PAGE) [Pseudomonas aeruginosa]; octamer (8 * 44500, SDS-PAGE) [Rhodococcus sp.]; tetramer (4 * 43000) [Brevibacterium sp.]
Molecular weight: 26000 Da (x * 26000, SDS-PAGE) [Pseudomonas sp.]; 35000 Da (6 * 35000, SDS-PAGE) [Pseudomonas aeruginosa]; 43000 Da (gel filtration) [Pseudomonas sp.]; 43000 Da (4 * 43000) [Brevibacterium sp.]; 44500 Da (8 * 44500, SDS-PAGE) [Rhodococcus sp.]; 180000 Da [Brevibacterium sp.]; 200000 Da (gel filtration and sedimentation equilibrium analysis, sedimentation coeffient 10.6 S) [Pseudomonas aeruginosa]; 360000 Da (PAGE, nondenaturing conditions) [Rhodococcus sp.]
pH optimum: 8.5 (at 40°C) [Rhodococcus sp.]
pH range: 5.5-9 [Rhodococcus sp.]
Purification: acetone precipitation, ammonium sulfate fractionation, DEAE-Sepharose chromatography, Mono Q column and gel filtration, purified approximately 138fold with a yield of 20% [Rhodococcus sp.]
Application: synthesis [Brevibacterium sp.]; synthesis (degradation of acrylamide) [Rhodococcus sp.]

Silman, N.J.; Carver, A.M.; Jones, C.W. Directed evolution of amidase in Methylophilus methylotrophus; purification and properties of amidases from wild-type and mutants strains (1991), J. Gen. Microbiol., 137, 169-178.
Organisms: Arthrobacter sp., Pseudomonas aeruginosa, Methylophilus methylotrophus
Protein: wild-type is strain MM6, mutant strains are MM8 and MM15 [Methylophilus methylotrophus]
Natural substrates and products: acetamide + H2O -> acetic acid + NH3 [Methylophilus methylotrophus]; acylamide + H2O -> carboxylic acid + NH3 [Methylophilus methylotrophus]
Substrates and products: acrylamide + H2O -> acrylate + NH3 [Methylophilus methylotrophus]
Inhibitors (-): DTNB (15-18% inhibition of wild-type, MM6 and MM8, 35% inhibition of the MM15 activity) [Methylophilus methylotrophus]
KM: 1.2 mM for acetamide (mutant strain MM8) [Methylophilus methylotrophus]; 2 mM for Acrylamide (mutant strain MM8) [Methylophilus methylotrophus]
kcat: 2.13 s-1 for acetamide [Methylophilus methylotrophus]
Specific activity: 1.51 µmol/min/mg (mutant strain MM15 measured with acrylamide as substrate, growth conditions is continuous) [Methylophilus methylotrophus]; 2.1 µmol/min/mg (mutant strain MM15 measured with acetamide as substrate) [Methylophilus methylotrophus]; 3.59 µmol/min/mg (mutant strain MM15 measured with acrylamide as substrate, growth conditions is fed-batch) [Methylophilus methylotrophus]
Subunits: hexamer (6 * 38400) [Pseudomonas aeruginosa]; octamer (8 * 40000) [Arthrobacter sp.]; tetramer (4 * 38000) [Methylophilus methylotrophus]
Molecular weight: 38000 Da (4 * 38000) [Methylophilus methylotrophus]; 38400 Da (6 * 38400) [Pseudomonas aeruginosa]; 40000 Da (8 * 40000) [Arthrobacter sp.]; 155000 Da (sedimentation-equilibrium ultracentrifugation) [Methylophilus methylotrophus]
Purification: passage with French pressure cell, cell-free extract purified and concentrated by using anion-exchange and gel filtration, judged by SDS-PAGE and scanning densiometry [Methylophilus methylotrophus]

Mayaux, J.F.; Cerbelaud, E.; Soubrier, F.; Yeh, P.; Blanche, F.; Petre, D. Purification, cloning and primary structure of a new enantiomer-selective amidase from a Rhodococcus Strain: structural evidence for a conserved genetic coupling with nitrile hydratase (1991), J. Bacteriol., 173, 6694-6704.
Organisms: Brevibacterium sp., Brevibacterium sp. R312, Rhodococcus sp.
Reaction and mechanism: a monocarboxylic acid amide + H2O = a monocarboxylate + NH3 (stereospecific hydrolysis of 2-arylpropionamides) [Rhodococcus sp.]
Specific activity: 16.5 µmol/min/mg (specific activity of S(+)-2-phenylpropionic acid) [Rhodococcus sp.]
Subunits: dimer [Brevibacterium sp.]; dimer (2 * 48554) [Rhodococcus sp.]
Molecular weight: 48554 Da (2 * 48554) [Rhodococcus sp.]; 118000 Da (gel filtration) [Rhodococcus sp.]
Storage: -20°C 0.35 M potassium phosphate with 0.5 mM DTT, 10 micromol CaCl2 and 15% glycerol, several weeks without loss of activity [Rhodococcus sp.]
Cloning: expression in Brevibacterium lactofermentum, but not in Escherichia coli by using a pSR1-derived shuttle vector [Rhodococcus sp.]
Purification: prepared of a crude extract by ultrasonic treatment, purification and concentration with ion-exchange chromatography, hydrophobic chromatography, hydroxyapatite chromatography [Rhodococcus sp.]

Soong, C.L.; Ogawa, J.; Shimizu, S. A novel amidase, half-amidase, for half-amide hydrolysis involved in the metabolism of cyclic imides (2000), Appl. Environ. Microbiol., 66, 1947-1952.
Organisms: Blastobacter sp.
Natural substrates and products: benzamide -> benzoic acid + NH3; glutaramic acid + H2O -> glutaric acid + NH3; monoamidated dicarboxylate + H2O -> dicarboxylate + ammonia; succinamic acid + H2O -> succinic acid + NH3
Inhibitors (-): Ag+ (inactivates enzyme activity by 76%); Cd2+ (inactivates enzyme activity by 79%); Cu2+ (inactivates enzyme activity by 90%); Hg2+ (inactivates enzyme activity by 99%); succinate; sulfhydyl reagents; Zn2+ (inactivates enzyme activity by 88%)
KM: 2.8 mM for glutaramic acid; 6.2 mM for succinamic acid; 6.5 mM for Benzamide
kcat: 0.00217 s-1 for Benzamide; 0.0372 s-1 for glutaramic acid; 0.096 s-1 for succinamic acid
Subunits: monomer (1 * 48000, gel filtration and 1 * 46000, SDS-PAGE)
Molecular weight: 46000 Da (1 * 48000, gel filtration and 1 * 46000, SDS-PAGE); 48000 Da (1 * 48000, gel filtration and 1 * 46000, SDS-PAGE)
Temperature optimum: 35 °C
pH stability: 8-10 (various buffer systems, 80% of the activity retained at 30°C for 30 min)
Purification: cell extract purified by DEAE-Sephacel column, concentrated by ultrafiltration, phenyl-Sepharose column, Sephacryl S-200 column, Mono Q HR 5/5 and Mono Q PC 1.6/5 column
Application: synthesis
Names used: half-amidase (for half-amide hydrolysis)

Sutherland, P.J.; Tobin, A.E.; Rutherford, C.L.; Price N.P.J. Dictyostelium discoideum fatty-acyl amidase II has deacylase activity on Rhizobium nodulation factors (1998), J. Biol. Chem., 273, 4459-4464.
Organisms: Dictyostelium discoideum
Natural substrates and products: 3-hydroxymyristoyl lipid A + H2O -> ? (3-hydroxymyristoyl group linked to the proximal glucosamine residue of de-O-acylated lipid A, hydolysis by isozyme FAAI)
Localisation: extracellular
Purification: FAA II : supernant concentrated by Amicon filter, purified by DEAE-cellulose, ammonium sulfate precipitation, gel filtration and SDS-PAGE
Names used: fatty acylamidase (with FAA I and FAA II)

Chen, Z.; Potempa, J.; Polanowski, A.; Renvert, S.; Wikstroem, M.; Travis, J. Stimulation of proteinase and amidase activities in Porphyromonas (Bacteroides) gingivalis by amino acids and dipeptides (1991), Infect. Immun., 59, 2846-2850.
Organisms: Porphyromonas gingivalis, Porphyromonas gingivalis OMGS 100
Protein: and strain H66 [Porphyromonas gingivalis, Porphyromonas gingivalis OMGS 100]
Activators (+): glycine-containing compounds [Porphyromonas gingivalis]
Specific activity: activity in U/microliter: 380.0 with Gly-Gly, 10.0 without Gly-Gly [Porphyromonas gingivalis]
pH range: 6-9 (in absence of glycylglycine) [Porphyromonas gingivalis]; 7.3-8 (in presence of glycylglycine) [Porphyromonas gingivalis]

Kobayashi, M.; Komeda, H.; Nagasawa, T.; Nishiyama, M.; Hoinouchi, Sueharu.; Beppu, T.; Yamada, H.; Shimizu. Amidase couple with low-molecular-mass nitrile hydratase from Rhodococcus rhodochrous J1 (1993), Eur. J. Biochem., 217, 327-336.
Organisms: Escherichia coli, Escherichia coli JM109, Rhodococcus rhodochrous, Rhodococcus rhodochrous J1
Protein: harboring pALJ30 and pALJ20 [Escherichia coli, Escherichia coli JM109]
Natural substrates and products: (R)-(+)-2-chloropropionamide + H2O -> (+)-2-chloropropionic acid + NH3 [Escherichia coli, Escherichia coli JM109]; (S)-(-)-2-chloropropionamide + H2O -> (-)-2-chloropropionic acid + NH3 [Escherichia coli, Escherichia coli JM109]; benzamide + H2O -> benzoic acid + NH3 [Escherichia coli, Escherichia coli JM109]; RCONH2 + H2O -> RCOOH + NH3 [Escherichia coli, Rhodococcus rhodochrous, Escherichia coli JM109, Rhodococcus rhodochrous J1]
Substrates and products: propionamide + H2O -> propionate + NH3 [Escherichia coli, Escherichia coli JM109]
Inhibitors (-): Ag+ (22% of origin activity) [Escherichia coli]; Cu2+ (58% of origin activity) [Escherichia coli]; Fe2+ (58% of origin activity) [Escherichia coli]; Hg2+ (7% of the original activity) [Escherichia coli]
KM: 0.15 mM for Benzamide [Escherichia coli]; 0.48 mM for Propionamide [Escherichia coli]
Specific activity: 0.00243 µmol/min/mg (harboring pALJ20, substrate cyclohexanecarboxamide with cobalt) [Escherichia coli]; 0.0135 µmol/min/mg (substrate cyclohexanecarboxamide with cobalt) [Rhodococcus rhodochrous]; 0.468 µmol/min/mg (harboring pALJ30, substrate cyclohexanecarboxamide with cobalt) [Escherichia coli]; 12.2 µmol/min/mg (substrate benzamide) [Escherichia coli]; 12.2 µmol/min/mg (transformant, substrate benzamide) [Escherichia coli]
Subunits: dimer (2 * 55000) [Escherichia coli]
Molecular weight: 54630 Da [Rhodococcus rhodochrous]; 55000 Da (2 * 55000) [Escherichia coli]; 110000 Da [Escherichia coli]
pH optimum: 7.9 [Escherichia coli]
pH range: 6.7-10 [Escherichia coli]
Temperature optimum: 55 °C [Escherichia coli]
Purification: preparation of cell-free extracts by sonification, DEAE-Sephacel column chromatography, ammonium sulfate fraction, Mono-Q column chromatography, Superose 12 column chromatography, yield 30.4% [Escherichia coli]
Application: synthesis (acrylamide production) [Rhodococcus rhodochrous]

Hirrlinger, B.; Stolz, A.; Knackmuss, H.J. Purification and properties of an amidase from Rhodococcus erythropolis MP50 which enantioselectively hydrolyzes 2-arylpropionamides (1996), J. Bacteriol., 178, 3501-3507.
Organisms: Rhodococcus erythropolis, Rhodococcus erythropolis MP50
Natural substrates and products: ketoprofen amide -> 2-(3-benzoylphenyl)propionic acid + NH3 [Rhodococcus erythropolis, Rhodococcus erythropolis MP50]; phenylacetamide -> phenylacetic acid + NH3 [Rhodococcus erythropolis, Rhodococcus erythropolis MP50]
Inhibitors (-): Ag+ (0% of origin activity) [Rhodococcus erythropolis]; Cu2+ (0% of origin activity) [Rhodococcus erythropolis]; dithiothreitol (97% of origin activity) [Rhodococcus erythropolis]; iodoacetate (81% of origin activity) [Rhodococcus erythropolis]; p-hydroxymercuribenzoate (53% of origin activity) [Rhodococcus erythropolis]
KM: 0.067 mM for ketoprofen amide [Rhodococcus erythropolis]; 0.069 mM for phenylacetamide [Rhodococcus erythropolis]
Specific activity: 0.18 µmol/min/mg (substrate urea) [Rhodococcus erythropolis]; 0.67 µmol/min/mg (activity in cell extract, substrate 1 mM phenylacetamide) [Rhodococcus erythropolis]; 0.81 µmol/min/mg (activity in cell extract, substrate 1 mM ketoprofen amide) [Rhodococcus erythropolis]; 1.3 µmol/min/mg (activity in cell extract, substrate 1 mM naproxen amide) [Rhodococcus erythropolis]; 4.1 µmol/min/mg (activity after purification, substrate 5 mM phenylacetamide) [Rhodococcus erythropolis]; 4.83 µmol/min/mg (substrate methacrylamide) [Rhodococcus erythropolis]; 6.69 µmol/min/mg (substrate cyclohexanamide) [Rhodococcus erythropolis]; 16.39 µmol/min/mg (substrate hexanamide) [Rhodococcus erythropolis]
Subunits: octamer (8 * 61000, SDS-PAGE) [Rhodococcus erythropolis]
Molecular weight: 61000 Da (8 * 61000, SDS-PAGE) [Rhodococcus erythropolis]; 480000 Da (gel filtration) [Rhodococcus erythropolis]
pH optimum: 7.5 [Rhodococcus erythropolis]
pH range: 2-10 [Rhodococcus erythropolis]
Temperature optimum: 55 °C [Rhodococcus erythropolis]
Temperature range: 55-65 °C [Rhodococcus erythropolis]
Storage: room temperature, half-life about 2000 days with ammonium sulfate [Rhodococcus erythropolis]
Purification: ion-exchange chromatography, phenyl-Superose column, desalted with a Hitrap desalting column [Rhodococcus erythropolis]

Nawaz, M.S.; Khan, A.A.; Bhattacharayya, D.; Siitonen, P.H.; Cerniglia, C.E. Physical, biochemical, and immunological characterization of a thermostable amidase from Klebsiella pneumoniae NCTR 1 (1996), J. Bacteriol., 178, 2397-2401.
Organisms: Klebsiella pneumoniae
Substrates and products: acrylamide + H2O -> acrylate + NH3
Metals and ions: Cobalt (0.33 mol of cobalt per mol of the native enzyme, coupled plasma-atomic emission spectrometry analysis); Iron (0.33 mol of iron per mol of the native enzyme, coupled plasma-atomic emission spectrometry analysis)
Inhibitors (-): EDTA (10 mM, loss of amidase activity of less than 5%)
KM: 1.7 mM for Acrylamide
Specific activity: 2.69 µmol/min/mg
Subunits: monomer (1 * 62000, gel filtration)
Molecular weight: 62000 Da (1 * 62000, gel filtration)
pH optimum: 7
pH range: 5-8.5
Temperature optimum: 65 °C (at pH 7.0)
Purification: acetone precipitation, DEAE-Sepharose, ammonium sulfate precipitation, yield 10%
Application: synthesis (detoxification of acrylamide and as biocatalysts for the industrial production of ammonium acrylate and acrylic acid)

Hayashi, T.; Yamamoto, K.; Matsuo, A.; Otsubo, K.; Muramatsu, S.; Matsuda, A.; Komatsu, K.I. Characterization and cloning of an enantioselective amidase from Comamonas acidovorans KPO-2771-4 (1997), J. Ferment. Bioeng., 83, 139-145.
Organisms: Delftia acidovorans, Delftia acidovorans KPO-2771-4, Escherichia coli, Escherichia coli JM109
Protein: harboring pALJ30 and pALJ20 [Escherichia coli, Escherichia coli JM109]
Natural substrates and products: 2-arylpropionic amide + H2O -> (S)-2-arylpropionic acid + NH3 (enantioselective S-amidase) [Delftia acidovorans, Delftia acidovorans KPO-2771-4]
Metals and ions: enzyme has no metal ion requirement [Delftia acidovorans]
Inhibitors (-): CaCl2 (relative activity 91.7%, incubated for 10 min) [Delftia acidovorans]; Cu2+ (relative activity 0%, incubated for 10 min) [Delftia acidovorans]; Cu2+ [Escherichia coli]; Hg2+ (relative activity 91.7%, incubated for 10 min) [Delftia acidovorans]; Hg2+ [Escherichia coli]; iodoacetate (no inhibition, incubated for 10 min) [Delftia acidovorans]; Mg2+ (relative activity 91.7%, incubated for 10 min) [Delftia acidovorans]; MnCl2 (relative activity 94.4%, incubated for 10 min) [Delftia acidovorans]; p-chloromercuribenzoate (relative activity 36.1%, incubated for 10 min) [Delftia acidovorans]; Zn2+ (relative activity 94.4%, incubated for 10 min) [Delftia acidovorans]
Specific activity: 0.383 µmol/min/mg (strain JM 109 harboring pKPO2(6)) [Escherichia coli]
Subunits: monomer (1 * 55000, gel filtration) [Delftia acidovorans]
Molecular weight: 55000 Da (gel filtration) [Delftia acidovorans]
pH optimum: 9 [Delftia acidovorans]
pH range: 8.5-10 [Delftia acidovorans]
Temperature optimum: 35 °C (activity decreases above 40°C) [Delftia acidovorans]
Application: medicine (therapy) [Delftia acidovorans]; pharmacology (nonsteroid anti-inflammatory drugs known as profens, chiral drug) [Delftia acidovorans]

Rajagopal, R.; Tsurusaki, K.I.; Kannangara, G.; Kuraishi, S.; Sakurai, N. Natural ccurrence of indoleacetamide and amidohydrolase activity in etiolated aseptically-grown squash seedlings (1994), Plant Cell Physiol., 35, 329-339.
Organisms: Agrobacterium tumefaciens, Cucurbita maxima
Protein: Crown gall [Agrobacterium tumefaciens]; Duch, tissues of aseptically grown squash [Cucurbita maxima]
Natural substrates and products: 1-naphthaleneacetamide + H2O -> 1-naphthaleneacetic acid + NH3 [Cucurbita maxima]; 2 indole-3-acetonitrile + 3 H2O -> indole-3-acetamide + indole-3-acetic acid + NH3 [Cucurbita maxima]; indole-3-acetamide + H2O -> indole-3-acetic acid + NH3 [Cucurbita maxima]
Substrates and products: indole-3-acetamide + H2O -> indole-3-acetate + NH3 [Agrobacterium tumefaciens]
KM: 0.08 mM for Indole-3-acetamide [Cucurbita maxima]; 1.2 mM for Indole-3-acetamide [Agrobacterium tumefaciens]
Specific activity: 0.000028 µmol/min/mg (substrate indoleacetonitrile at 30°C, activity after purification) [Cucurbita maxima]; 0.000031 µmol/min/mg (substrate indole-3-acetamide at 30°C, activity after purification) [Cucurbita maxima]
Source tissue: root (of raised seedling) [Cucurbita maxima]
pH range: 7-7.5 [Cucurbita maxima]; 8.5-9.5 [Agrobacterium tumefaciens]
Temperature optimum: 45 °C [Cucurbita maxima]
Temperature range: 30-37 °C [Agrobacterium tumefaciens]
Storage: stable to freezing [Cucurbita maxima]; unstable even at 4°C [Agrobacterium tumefaciens]
Purification: enriched 48fold by fractional precipitation with ammonium sulfate, Sephadex gel filtration and anion exchange chromatography [Cucurbita maxima]

Brown, P.R.; Smyth, M.J.; Clarke, P.H.; Rosemeyer, M.A. The subunit structure of the aliphatic amidase from Pseudomonas aeruginosa (1973), Eur. J. Biochem., 34, 177-187.
Organisms: Pseudomonas aeruginosa, Pseudomonas aeruginosa PAC 111 (C11), Pseudomonas aeruginosa PAC 142 (L10R)
Natural substrates and products: RCONH2 + H2O -> RCOOH + NH3 [Pseudomonas aeruginosa, Pseudomonas aeruginosa PAC 142 (L10R), Pseudomonas aeruginosa PAC 111 (C11)]
Subunits: hexamer (6 * 35000, SDS-PAGE) [Pseudomonas aeruginosa]
Molecular weight: 35000 Da (6 * 35000, SDS-PAGE) [Pseudomonas aeruginosa]; 200000 Da (gel filtration and sedimentation equilibrium analysis, sedimentation coeffient 10.6 S) [Pseudomonas aeruginosa]
Oxidation stability: protein was oxidized in performic acid at -10°C for 4 h [Pseudomonas aeruginosa]
Purification: streptomycin sulfate treatment, a heat treatment, ammonium sulfate fractionation and column chromatography on DEAE-Sephadex , yield 30%, purification was 19fold [Pseudomonas aeruginosa]

Woods, M.J.; Orsi, B.A. Selective inhibition and the kinetic mechanism of the aliphatic amidase of Pseudomonas aeruginosa (1974), Biochem. Soc. Trans., 552, 1344-1345.
Organisms: Pseudomonas aeruginosa
Inhibitors (-): iodoacetamide (hydrolase activity kcat: 0.033 per min with 10 mM at pH 7.0 and 25°C, transferase activity 75%, remaining activity less than 2%); iodoacetate (kcat: 0.00325 per min with 250 mM at pH 7.0 and 25°C, remaining activity less than 2%); p-hydroxymercuribenzoate

Alt, J.; Krisch, K. Isolation of an inducible amidase from Pseudomonas acidovorans AE1 (1975), J. Gen. Microbiol., 87, 260-272.
Organisms: Delftia acidovorans, Delftia acidovorans AE1
Specific activity: 125 µmol/min/mg (substrate acetanilide, after disc electrophoresis of purified enzyme) [Delftia acidovorans]; 131 µmol/min/mg (substrate acetanilide, after purification) [Delftia acidovorans]
Storage: glycerol 2%, v/v, stabilizes the enzyme, after storing three months at -18°C, 77% of the activity of purified enzyme recovered [Delftia acidovorans]
Purification: lysis of crude extract, addition of streptomycin, ammonium sulfate fractionation, desalting by Sephadex-gel filtration, DEAE-Sepharose chromatography, hydroxyapatite column, yield 72% [Delftia acidovorans]

Alt, J.; Heymann, E.; Krisch, K. Characterization of an inducible amidase from Pseudomonas acidovorans AE1 (1975), Eur. J. Biochem., 53, 357-369.
Organisms: Delftia acidovorans, Delftia acidovorans AE1
Reaction and mechanism: a monocarboxylic acid amide + H2O = a monocarboxylate + NH3 (hydrolysis of ester and aromatic amide) [Delftia acidovorans]
Natural substrates and products: 2-nitroacetanilide -> 2-nitrophenylamine + acetate [Delftia acidovorans, Delftia acidovorans AE1]; 4-nitrophenyl acetate + H2O -> 4-nitrophenol + acetate [Delftia acidovorans, Delftia acidovorans AE1]; phenetidine + acetate -> phenacetin + H2O (transferase activity) [Delftia acidovorans, Delftia acidovorans AE1]
Substrates and products: acetanilide + H2O -> acetate + aniline [Delftia acidovorans, Delftia acidovorans AE1]; p-nitrophenylacetamide + H2O -> p-nitrophenylacetic acid + NH3 [Delftia acidovorans]; phenylacetamide -> phenylacetic acid + NH3 [Delftia acidovorans, Delftia acidovorans AE1]
Inhibitors (-): 4-chloromercuribenzoic acid (as -SH-blocking reagent, substrate 4-nitroacetanilide, incubation 10 min, 10 micromol 4-chloromercuribenzoic acid, residual activity 4.8%, activity restored by addition of 1 mM cysteine, 1 h incubation 67% restored) [Delftia acidovorans]; acetanilide (substrate 4-nitroacetanilide, Ki: 14 micromol, competitive inhibition) [Delftia acidovorans]; Diethyl-4-nitrophenyl phosphate [Delftia acidovorans]; diisopropylphosphorofluoridate [Delftia acidovorans]; Hg2+ (HgCl2 as -SH-blocking reagent, incubation 10 min, 10 micromol HgCl2, 81% of activity restored by addition of 1 mM cysteine) [Delftia acidovorans]; iodoacetamide (concentration 0.2 M at pH 8.0) [Delftia acidovorans]; o-Nitrophenol (competitive inhibition) [Delftia acidovorans]; Phenacetin (substrate 4-nitroacetanilide, Ki: 8.9 nM, competitive inhibition, induction of activity for 2-nitrophenylacetate and methylbutyrate) [Delftia acidovorans]; Phenetidine (uncompetitive inhibition) [Delftia acidovorans]; physostigmine sulfate [Delftia acidovorans]
Ki: 0.0000089 mM for Phenacetin (substrate 4-nitroacetanilide, competitive inhibition, induction of activity for 2-nitrophenylacetate and methylbutyrate) [Delftia acidovorans]; 0.0014 mM for acetanilide (substrate 4-nitroacetanilide, competitive inhibition) [Delftia acidovorans]
KM: 0.006 mM for 4-nitrophenylacetate [Delftia acidovorans]; 0.014 mM for acetanilide [Delftia acidovorans]; 0.029 mM for phenylacetate [Delftia acidovorans]; 0.042 mM for 2-nitroacetanilide [Delftia acidovorans]
kcat: 129 s-1 for 2-nitroacetanilide [Delftia acidovorans]; 134 s-1 for acetanilide [Delftia acidovorans]; 144 s-1 for 4-nitrophenylacetate [Delftia acidovorans]; 147 s-1 for phenylacetate [Delftia acidovorans]
Specific activity: 0.05 µmol/min/mg (substrate acetamide, crude extract) [Delftia acidovorans]; 7.7 µmol/min/mg (substrate 4-nitroacetanilide, crude extract) [Delftia acidovorans]; 73 µmol/min/mg (substrate phenacetin, pure enzyme, pH 8.6 and 30°C) [Delftia acidovorans]; 121 µmol/min/mg (substrate 2-nitroacetanilide, pure enzyme, pH 8.6 and 30°C) [Delftia acidovorans]; 133 µmol/min/mg (substrate acetanilide, pure enzyme, pH 8.6 and 30°C) [Delftia acidovorans]; 149 µmol/min/mg (substrate phenylacetate, pure enzyme, pH 8.6 and 30°C) [Delftia acidovorans]; 181 µmol/min/mg (substrate 4-nitrophenylacetate, pure enzyme, pH 8.6 and 30°C) [Delftia acidovorans]
Molecular weight: 55300 Da (amino acid composition) [Delftia acidovorans]; 56700 Da (SDS-PAGE) [Delftia acidovorans]; 57500 Da (gel filtration) [Delftia acidovorans]; 59100 Da (reaction of purified enzyme with diethyl-4-nitrophenyl phosphate) [Delftia acidovorans]
pH optimum: 10 [Delftia acidovorans]
pH stability: 7-9 [Delftia acidovorans]
Purification: lysis of crude extract, addition of streptomycin, ammonium sulfate fractionation, desalting by Sephadex-gel filtration, DEAE-Sepharose chromatography, hydroxyapatite column, yield 72% [Delftia acidovorans]

Woods, M.J.; Findlater, J.D.; Orsi, B.A. Kinetic mechanismen of the aliphatic amidase from Pseudomonas aeruginosa (1979), Biochim. Biophys. Acta, 567, 225-237.
Organisms: Pseudomonas aeruginosa
Reaction and mechanism: a monocarboxylic acid amide + H2O = a monocarboxylate + NH3 (hydrolysis of aliphatic amide); a monocarboxylic acid amide + H2O = a monocarboxylate + NH3 (ping-pong mechanism, substitution mechanism)
Natural substrates and products: acetohydrazide + H2O -> hydrazine + acetate; acetohydroxamate + H2O -> hydroxylamine + acetate; hydroxylamine + acylamide -> acylhydroxamate + NH3 (acyltransferase activity); N-methylacetamide + H2O -> methylamine + acetate; N-methylpropionamide + H2O -> methylamine + propionate; propionohydrazide + H2O -> hydrazine + propionate; propionohydroxamate + H2O -> hydroxylamine + propionate
Substrates and products: propionamide + H2O -> propionate + NH3
Inhibitors (-): acetaldehyde; acetamide (non-competitive inhibitor); acetic acid (competitive product inhibitor at pH 5.7); ammonia (non-competitive product inhibitor at pH 9.0); hydroxylamine (competitive inhibitor at pH 7.2); iodoacetamide; Urea (competitive inhibitor at pH 7.2, 90 mM acetamide protectes AI3 amidase against 2.9 mM urea over 2 h, Ki of strain AI3 is 6.6 mM, Ki of strain AIU1N is 41.3 mM and Ki of strain OUCH4 is not known, regaines full activity within 24 h at 37°C in 0.05 M Tris buffer at pH 7.2)
kcat: 0.3 s-1 for N-methylpropionamide (hydrolysis); 1.08 s-1 for N-Methylacetamide (hydrolysis); 9.5 s-1 for propionohydrazide (transferase reaction); 10 s-1 for acetohydrazide (hydrolysis); 14 s-1 for Acetohydroxamate (hydrolysis); 20 s-1 for acetohydrazide (transferase reaction); 22 s-1 for propionohydroxamate (hydrolysis); 162 s-1 for acetamide (hydrolysis); 374 s-1 for Propionamide (hydrolysis); 465 s-1 for Propionamide (transferase reaction); 790 s-1 for acetamide (transferase reaction); 890 s-1 for N-Methylacetamide (transferase reaction)

Gregoriou, M.; Brown, P.R. Inhibition of the aliphatic amidase from Pseudomonas aeruginosa by urea and related compounds (1979), Eur. J. Biochem., 96, 101-108.
Organisms: Pseudomonas aeruginosa, Pseudomonas aeruginosa AI3
Protein: and the mutant strains AIU1N and OUCH4; and strains AIU1N and OUCH4 [Pseudomonas aeruginosa, Pseudomonas aeruginosa AI3]
Natural substrates and products: acetanilide + H2O -> acetate + aniline [Pseudomonas aeruginosa, Pseudomonas aeruginosa AI3]
Substrates and products: 4-nitroacetanilide + H2O -> acetic acid + 4-nitroaniline [Pseudomonas aeruginosa, Pseudomonas aeruginosa AI3]; acetamide + H2O -> acetic acid + NH3 [Pseudomonas aeruginosa, Pseudomonas aeruginosa AI3]
Inhibitors (-): acetaldehyde (competitive inhibitor, not time dependent; competitve inhibitor, Ki: 7.0 micromol) [Pseudomonas aeruginosa]; acetaldehyde ammonia [Pseudomonas aeruginosa]; Cyanate (Ki of strain AI3 is 1.1 mM, Ki of strain AIU1N is 1.8 mM and Ki of strain OUCH4 is 50 mM; reversible inhibition, pH 7.2 and 37°C) [Pseudomonas aeruginosa]; Hydroxyurea (Ki of strain AI3 is 1.4 mM, Ki of strain AIU1N is 10.8 mM and Ki of strain OUCH4 is 337 mM, regaines full activity within 24 h at 37°C in 0.05 M Tris buffer at pH 7.2; reversible inhibition, pH 7.2 and 37°C) [Pseudomonas aeruginosa]; no inhibition with 10 mM guanidinium carbonate, 100 mM thiourea, ammonium carbamate at strain AI 3 [Pseudomonas aeruginosa]; Urea (competitive inhibitor at pH 7.2, 90 mM acetamide protectes AI3 amidase against 2.9 mM urea over 2 h, Ki of strain AI3 is 6.6 mM, Ki of strain AIU1N is 41.3 mM and Ki of strain OUCH4 is not known, regaines full activity within 24 h at 37°C in 0.05 M Tris buffer at pH 7.2; reversible inhibition, pH 7.2 and 37°C) [Pseudomonas aeruginosa]
Ki: 0.005 mM for acetaldehyde (strain AI3) [Pseudomonas aeruginosa]; 0.0051 mM for acetaldehyde (competitive inhibitor) [Pseudomonas aeruginosa]; 0.007 mM for acetaldehyde ammonia (strain AI3) [Pseudomonas aeruginosa]; 1.1 mM for Cyanate (strain AI3, pH 7.2 and 37°C) [Pseudomonas aeruginosa]; 1.4 mM for Hydroxyurea (strain AI3, pH 7.2 and 37°C) [Pseudomonas aeruginosa]; 1.8 mM for Cyanate (strain AIU1N, pH 7.2 and 37°C) [Pseudomonas aeruginosa]; 6.6 mM for Urea (strain AI3, pH 7.2 and 37°C) [Pseudomonas aeruginosa]; 10.8 mM for Hydroxyurea (strain AIU1N, pH 7.2 and 37°C) [Pseudomonas aeruginosa]; 41.3 mM for Urea (strain AIU1N pH 7.2 and 37°C) [Pseudomonas aeruginosa]; 50 mM for Cyanate (strain OUCH4, pH 7.2 and 37°C) [Pseudomonas aeruginosa]; 337 mM for Hydroxyurea (strain OUCH4, pH 7.2 and 37°C) [Pseudomonas aeruginosa]
KM: 68.6 mM for acetamide (strain AI3) [Pseudomonas aeruginosa]; 90.4 mM for acetamide (strain AIU1N) [Pseudomonas aeruginosa]
kcat: 0.143 s-1 for acetamide (hydrolysis, strain AI3) [Pseudomonas aeruginosa]; 1.51 s-1 for acetamide (hydrolysis, strain AIU1N) [Pseudomonas aeruginosa]
Specific activity: 0.8 µmol/min/mg (at 3 mM formamide, formamidase activity of AI3 amidase) [Pseudomonas aeruginosa]; 1.5 µmol/min/mg (substrate 4-nitro-acetanilide, strain OUCH4) [Pseudomonas aeruginosa]; 1.5 µmol/min/mg (4-nitroacetanilide, strain OUCH 4, pH 8.5) [Pseudomonas aeruginosa]; 7.4 µmol/min/mg (substrate 4-nitro-acetanilide, strain AIU1N) [Pseudomonas aeruginosa]; 7.4 µmol/min/mg (4-nitroacetanilide, strain AIU 1N, pH 8.5) [Pseudomonas aeruginosa]; 10.5 µmol/min/mg (substrate 4-nitro-acetanilide, strain AI3 25-fold greater activity than wild-type) [Pseudomonas aeruginosa]; 10.5 µmol/min/mg (4-nitroacetanilide, strain AI3, pH 8.5) [Pseudomonas aeruginosa]; 2900 µmol/min/mg (substrate acetamide, hydrolysis, strain AIU1N) [Pseudomonas aeruginosa]; 4100 µmol/min/mg (substrate acetamide, hydrolysis, strain AI3) [Pseudomonas aeruginosa]
Subunits: hexamer (6 * 41600, SDS-PAGE) [Pseudomonas aeruginosa]
Molecular weight: 41600 Da (6 * 41600, SDS-PAGE) [Pseudomonas aeruginosa]; 240000 Da (SDS-PAGE) [Pseudomonas aeruginosa]; 240000 Da (calculated from measurement of the subunit molecular weight, strain AI3) [Pseudomonas aeruginosa]
Storage: -30°C, 0.05 M Tris buffer, pH 7.2, 50% v/v glycerol, 1 mM 2-mercaptoethanol [Pseudomonas aeruginosa]; purified amidase stored in 0.05 M Tris buffer, pH 7.2, containing 1 mM mercaptoethanol and 50%, v/v, glycerol, at -30°C [Pseudomonas aeruginosa]